Riboflavin biosynthesis in Bacillus cereus (strain AH187)

Class: Cofactor biosynthesis

Sub-pathway: 2-hydroxy-3-oxobutyl phosphate from D-ribulose 5-phosphate
Step 1 of 1: Riboflavin biosynthesis protein RibBA, gene ribBA (BCAH187_A4245), UniProt B7HNM8, EC 4.1.99.12, 3.5.4.25
  D-ribulose 5-phosphate = (2S)-2-hydroxy-3-oxobutyl phosphate + formate + H(+) [RHEA:18457]
  GTP + 4 H2O = 2,5-diamino-6-hydroxy-4-(5-phosphoribosylamino)-pyrimidine + formate + 2 phosphate + 3 H(+) [RHEA:23704]
  Cofactors: Mg(2+), Mn(2+), Zn(2+)
  Evidence for the pathway: by sequence model

Sub-pathway: 5-amino-6-(D-ribitylamino)uracil from GTP
Step 1 of 4: Riboflavin biosynthesis protein RibBA, gene ribBA (BCAH187_A4245), UniProt B7HNM8, EC 4.1.99.12, 3.5.4.25
  D-ribulose 5-phosphate = (2S)-2-hydroxy-3-oxobutyl phosphate + formate + H(+) [RHEA:18457]
  GTP + 4 H2O = 2,5-diamino-6-hydroxy-4-(5-phosphoribosylamino)-pyrimidine + formate + 2 phosphate + 3 H(+) [RHEA:23704]
  Cofactors: Mg(2+), Mn(2+), Zn(2+)
  Evidence for the pathway: by sequence model

Sub-pathway: riboflavin from 2-hydroxy-3-oxobutyl phosphate and 5-amino-6-(D-ribitylamino)uracil
Step 1 of 2: 6,7-dimethyl-8-ribityllumazine synthase, gene ribH (BCAH187_A4246), UniProt B7HNM9, EC 2.5.1.78
  (2S)-2-hydroxy-3-oxobutyl phosphate + 5-amino-6-(D-ribitylamino)uracil = 6,7-dimethyl-8-(1-D-ribityl)lumazine + phosphate + 2 H2O + H(+) [RHEA:26152]
  Evidence for the pathway: by sequence model
